Curated chemical-gene interactions, Comparative Toxicogenomics Database
Organism: Homo sapiens

Interactions in context:
- the compound affects the reaction [sodium arsenite inhibits the reaction [[Dexamethasone co-treated with 1-Methyl-3-isobutylxanthine co-treated with INS protein] results in increased expression of ADIPOQ mRNA]] (PMID 23152186)
- the compound inhibits the reaction [sodium arsenite results in decreased expression of PLIN1 protein] (PMID 23650128)

Compound: BQ 610 (MeSH C087220)
